Phosphatidylethanolamine Biosynthesis PE(9M5/11M3) (SMP0030399, PW031281)

Organism: Homo sapiens
Category: Metabolite Pathway / Metabolic

Summary
Phosphatidylethanolamines (PE) are a class of phospholipids that incorporate a phosphoric acid headgroup into a diacylglycerol backbone. They are the second most abundant phospholipid in eukaryotic cell membranes, and contrary to phosphatidylcholine, it is concentrated with phosphatidylserine in the cell membrane's inner leaflet. In Homo sapiens, there exist two phosphatidylethanolamine biosynthesis pathways. In the visualization, all enzymes that are dark green in colour are membrane-localized. The first pathway synthesizes phosphatidylethanolamine from ethanolamine via the Kennedy pathway. First, the cytosol-localized enzyme choline/ethanolamine kinase catalyzes the conversion of choline into phosphocholine. Second, choline-phosphate cytidylyltransferase, localized to the endoplasmic reticulum membrane, catalyzes the conversion of phosphocholine to CDP-choline. Last, choline/ethanolaminephosphotransferase catalyzes phosphatidylcholine biosynthesis from CDP-choline. It requires either magnesium or manganese ions as cofactors. Phosphatidylethanolamine is also synthesized from phosphatidylserine at the mitochondrial inner membrane by phosphatidylserine decarboxylase. Phosphatidylserine, itself, is synthesized using a base-exchange reaction with phosphatidylcholine. This reaction is catalyzed by phosphatidylserine synthase which is located in the endoplasmic reticulum membrane.

Proteins
Phosphatidylserine synthase 1 (PTDSS1, P48651); Phosphatidylserine decarboxylase proenzyme (PISD, Q9UG56); Ethanolamine-phosphate cytidylyltransferase (PCYT2, Q99447); Choline/ethanolaminephosphotransferase 1 (CEPT1, Q9Y6K0); Choline kinase alpha (CHKA, P35790)

Metabolites
Adenosine diphosphate; Adenosine triphosphate; CDP-Ethanolamine; Carbon dioxide; Choline; Cytidine monophosphate; Cytidine triphosphate; DG(9M5/11M3/0:0); Ethanolamine; Hydrogen Ion; L-Serine; O-Phosphoethanolamine; PC(9M5/11M3); PE(9M5/11M3); PS(9M5/11M3); Pyrophosphate

Steps
1. L-Serine + PC(9M5/11M3) => Choline + PS(9M5/11M3); catalyst: Phosphatidylserine synthase 1 (PTDSS1); EC 2.7.8.-
2. PS(9M5/11M3) => PE(9M5/11M3) + Carbon dioxide; catalyst: Phosphatidylserine decarboxylase proenzyme (PISD)
3. Ethanolamine + Adenosine triphosphate => Adenosine diphosphate + Hydrogen Ion + O-Phosphoethanolamine; catalyst: Choline kinase alpha (CHKA); EC 2.7.1.82
4. Cytidine triphosphate + O-Phosphoethanolamine => CDP-Ethanolamine + Pyrophosphate; catalyst: Ethanolamine-phosphate cytidylyltransferase (PCYT2); EC 2.7.7.14
5. CDP-Ethanolamine + DG(9M5/11M3/0:0) => Cytidine monophosphate + PE(9M5/11M3); catalyst: Choline/ethanolaminephosphotransferase 1 (CEPT1)

Linked pathways
Phosphatidylcholine Biosynthesis via PC(9M5/11M3)

References
PMID 22791820, PMID 10893425, PMID 19915674, PMID 1618328, PMID 16554811, PMID 15489334, PMID 9083101, PMID 14702039